Organism: Pseudomonas aeruginosa PAO1
Location: Cytoplasmic
General function: pyridoxine biosynthetic process, oxidation-reduction process
Specific function: 4-hydroxythreonine-4-phosphate dehydrogenase activity, NAD binding, oxidoreductase activity, acting on the CH-OH group of donors, NAD or NADP as acceptor

Gene Ontology
Function: 4-hydroxythreonine-4-phosphate dehydrogenase activity; NAD binding; oxidoreductase activity, acting on the CH-OH group of donors, NAD or NADP as acceptor
Process: pyridoxine biosynthetic process; oxidation-reduction process

Protein: conserved hypothetical protein (PA2212)